TPP regulon
Methylibium petroleiphilum PM1, RegPrecise 3

Biological process: Thiamine biosynthesis
Effector: Thiamine pyrophosphate
Regulator family: RF00059
Regulog: TPP - Comamonadaceae
Regulator type: RNA regulatory element
Size: 6 genes in 2 operons
Method: comparative genomics reconstruction; positions are relative to the first gene's start codon

Regulated operons:
- thiC-thiO-thiS-thiG-thiDE. Element: GAGCACTGCTCCGGG... at -178 (score 56.8). Genes: thiC (Mpe_A1610): Thiamin biosynthesis protein ThiC; thiO (Mpe_A1609): Glycine oxidase ThiO (EC 1.4.3.19); thiS (Mpe_A1608): Sulfur carrier protein ThiS; thiG (Mpe_A1607): Thiazole biosynthesis protein ThiG; thiDE (Mpe_A1606): Phosphomethylpyrimidine kinase (EC 2.7.4.7) / Thiamin-phosphate pyrophosphorylase (EC 2.5.1.3).
- omp_thi. Element: CGACACCAGCTAGGG... at -180 (score 50.7). Genes: omp_thi (Mpe_A1495): Predicted thiamin-specific outer membrane transporter, TonB-dependent.
